Curated chemical-gene interactions, Comparative Toxicogenomics Database
Organism: Mus musculus

Interactions in context:
- [the compound co-treated with Selenium deficiency] affects the metabolism of COL1A1 protein (PMID 8435081)
- [the compound co-treated with Selenium deficiency] affects the metabolism of COL2A1 protein (PMID 8435081)

Effects on cell and tissue processes:
- [the compound co-treated with Selenium deficiency] results in decreased ossification, in Cartilage (PMID 8291220)
- [the compound co-treated with Selenium deficiency] results in decreased regulation of cartilage development, in Cartilage (PMID 8291220)
- [the compound co-treated with Selenium deficiency] affects regulation of collagen metabolic process, in Bone and Bones (PMID 8435081)
- [the compound co-treated with Selenium deficiency] affects regulation of collagen metabolic process, in Cartilage (PMID 8435081)

Compound: fulvic acid (MeSH C005023)
